Single-pass type IV membrane protein
Organism: Homo sapiens
Source: UniProt location, features

Members (63):
- BET1, BET1L, BNIP1, CABP7, CALN1, CEND1, CLMN, CUX1, DMPK, DNAJC16, GIMAP1, GIMAP5, GK2, GOLGA5, GOSR1, GOSR2, IRAG2, JPH1, JPH2, JPH3, JPH4, MFF, MINAR1, MOSPD2, PARP16, RGS9BP, RHOT1, RHOT2, RNF183, SEC22B, SLMAP, STX10, STX12, STX16, STX18, STX1A, STX1B, STX2, STX3, STX4, STX5, STX6, STX7, STX8, SYNE2, SYNE3, SYNE4, TRAF3IP3, UBE2J1, UBE2J2
- USE1, VAMP1, VAMP2, VAMP3, VAMP4, VAMP5, VAMP7, VAMP8, VAPA, VAPB, VRK2, VTI1A, VTI1B